Set: STYLE
Species: Arabidopsis thaliana
Database: PlantGSEA
Description: PO:0009074 style
Collection: other

Genes (34):
PMT5 PTR1 SBT4.13 nPAP MYB26 GUT1 SHI GRF1 SBT1.3 E2F1 BLH2 HAT1 BLH4 BLH1 TCH2 CLE11 ATSBT5.2 RAD54 LP1 LTP5 GRF2 QQS RAB1C ACBP3 NST1
KNAT1 BME3 LTP4 LTP6 STY2 UBP19 SCP2 ARGAH2 SGP1
